# TUBB1
Organism: Homo sapiens
Identifier: Q9H4B7
Protein name: Tubulin beta-1 chain

Regulation collected from pathway and interaction resources:
TTK (Dual specificity protein kinase TTK) acts on TUBB1 [HPRD, PhosphoPoint; PMID 15304323]
AR (Androgen receptor) regulates transcription of TUBB1 [HTRIdb; PMID 20610535]
Small molecules without a cited paper, each acts on TUBB1: 10629256, 11354606, 11643449, 13342, 138911098, 148124, 2187, 249332, 36314, 5311, 5311497, 5978, 60198, 6445540, 9854073 [CancerDrugsDB]

Intercellular roles and location: ecm, intracellular